A biochemical reaction

[Equation]
Nitric oxide + H2O + Ferricytochrome c <=> Nitrite + Ferrocytochrome c + H+

[Compounds]
  H2O (C00001, H2O)
  H+ (C00080, H)
  Nitrite (C00088, HNO2)
  Ferricytochrome c (C00125, C42H44FeN8O8S2R4)
  Ferrocytochrome c (C00126, C42H44FeN8O8S2R4)
  Nitric oxide (C00533, NO)

[Substrate-product pairs]
  Ferricytochrome c / Ferrocytochrome c (RC00016)
  Nitrite / Nitric oxide (RC00086)

[Pathways]
  Nitrogen metabolism (map00910)
  Metabolic pathways (map01100)
  Microbial metabolism in diverse environments (map01120)
  Nitrogen cycle (map01310)

[Modules]
  Denitrification, nitrate => nitrogen (M00529)
  Anammox, nitrite + ammonia => nitrogen (M00973)

Name of this reaction: nitric-oxide:ferricytochrome-c oxidoreductase
KEGG reaction R00783

[Enzymes]
  1.9.6.1 nitrate reductase (cytochrome) (EC 1.7.2.1)

[Orthologs]
  nitrite reductase (NO-forming) (nirK, K00368)
  nitrite reductase (NO-forming) / hydroxylamine reductase (nirS, K15864)

[Cross-references]
  RHEA: 15236
